Regulon: PerR regulon
Organism: Bacteroides stercoris ATCC 43183
Source: RegPrecise 3
Regulator type: Transcription factor
Regulation mode: repressor
Size: 10 genes in 4 operons
Method: comparative genomics reconstruction; positions are relative to the first gene's start codon
Biological process: Peroxide stress response; Oxidative stress response
Effector: Hydrogen peroxide
Regulator family: FUR
Regulator locus tag: BACSTE_01825
Regulog: PerR - Bacteroidaceae

Regulated operons:
- BT1211-BACSTE_00832-cydA-cydB. Site: ATATTTGTAATGATTATAATTTG at -29 (score 6.2). Genes: BT1211 (BACSTE_00833): hypothetical protein; BACSTE_00832: hypothetical protein; cydA (BACSTE_00831): Cytochrome d ubiquinol oxidase subunit I (EC 1.10.3.-); cydB (BACSTE_00830): Cytochrome d ubiquinol oxidase subunit II (EC 1.10.3.-).
- ftn. Site: ATATTTGTAATCATTTCAATTTA at -39 (score 6.3). Genes: ftn (BACSTE_00720): Ferritin.
- acn-icd-gltA. Site: TAATTTGTAATATTTACAATATT at -45 (score 6.1). Genes: acn (BACSTE_03162): Aconitate hydratase (EC 4.2.1.3); icd (BACSTE_03161): Isocitrate dehydrogenase [NADP] (EC 1.1.1.42); gltA (BACSTE_03160): Citrate synthase (si) (EC 2.3.3.1).
- perR-rbr. Site: AAAAATGTAATTATTACAAGTTT at -37 (score 6.6). Genes: perR (BACSTE_01825): Peroxide stress regulator PerR, Fur family; rbr (BACSTE_01824): Rubrerythrin.
